Organism: Homo sapiens
Category: Metabolite Pathway / Drug Action

## Compounds and other labels in the diagram
Mepenzolate

Pathway: Mepenzolate Drug Metabolism Action Pathway (SMP0143925, PW145593)